Relations of Homo sapiens ADAMTS1 in Comparative Toxicogenomics Database, through Pathway Commons
Gene-to-gene relations here were derived automatically, often by joining two papers through a shared chemical. They need not mean that one gene acts on the other.

ADAMTS1 has its expression controlled by AGT; CGA; NOG [PMID 27188386]; TGFB1 [PMID 30165855].
ADAMTS1 is affected by 1-nitropyrene [PMID 19041380]; 17beta-estradiol [PMID 17018655, 20226447, 20823114, 30165855]; 17beta-hydroxy-5alpha-androstan-3-one [PMID 17018655, 29581250]; 2,3,7,8-tetrachlorodibenzodioxine [PMID 18691609, 23152189, 33956508]; 2-methylcholine [PMID 21179406]; 3-Nitrobenzanthrone [PMID 34036453]; 5-aza-2'-deoxycytidine [PMID 19027488, 27915011]; 5-azacytidine [PMID 20823114]; Arsenic [PMID 25304211, 32525701]; Arsenic Trioxide [PMID 22521957]; BKM120 [PMID 36139627]; Bisphenol B [PMID 34186270]; Butylbenzyl phthalate [PMID 37552060]; CGP 52608 [PMID 28238834]; Chitosamine [PMID 16300972]; Copper [PMID 24690739]; Delta(9)-tetrahydrocannabinol [PMID 29691375]; Glucosamine [PMID 16300972]; Lactic Acid [PMID 30851411]; N-Nitrosopyrrolidine [PMID 32234424]; S-(1,2-dichlorovinyl)-L-cysteine [PMID 35811015]; Silver [PMID 26551752]; acetylsalicylic acid [PMID 15456535]; aflatoxin B1 [PMID 27153756]; all-trans-retinoic acid [PMID 21934132].
ADAMTS1 is affected by aristolochic acid A [PMID 33212167]; arsenite(3-) [PMID 23974009]; atrazine [PMID 22378314]; avobenzone [PMID 31016361]; benzo[a]pyrene [PMID 22316170, 27195522, 27901495, 32417428]; benzo[a]pyrene diol epoxide I [PMID 20018196]; bis(2-ethylhexyl) phthalate [PMID 31163220, 37552060]; bisphenol A [PMID 26063408, 29275510, 34186270, 34585602]; bucladesine [PMID 20823114]; butanal [PMID 26079696]; chloropicrin [PMID 28476498]; chromium atom [PMID 21437242]; colforsin daropate hydrochloride [PMID 15313392, 15967414]; copper(II) sulfate [PMID 19549813]; cyclosporin A [PMID 22147139, 27989131]; cytarabine [PMID 21198554]; dexamethasone [PMID 22733784, 25047013]; diallyl trisulfide [PMID 34995734]; dibutyl phthalate [PMID 37552060]; diethyl phthalate [PMID 37552060]; diisobutyl phthalate [PMID 37552060]; diisononyl phthalate [PMID 37552060]; dioxygen [PMID 26516004]; disulfiram [PMID 24690739]; dorsomorphin [PMID 27188386].
ADAMTS1 is affected by fonofos [PMID 22847954]; hydroxyflutamide [PMID 17018655]; indometacin [PMID 16984733]; iron dichloride [PMID 35984750]; lead(0) [PMID 28903495]; lipopolysaccharide [PMID 28070326, 35811015]; medroxyprogesterone acetate [PMID 20823114]; mercury dibromide [PMID 26272509, 27188386]; methylisothiazolinone [PMID 31629900]; methylmercury chloride [PMID 28001369, 34089799]; mifepristone [PMID 17018655]; nickel atom [PMID 25583101]; p-chloromercuribenzoic acid [PMID 26272509, 27188386]; parathion [PMID 22847954]; phenylmercury acetate [PMID 26272509, 27188386]; potassium chromate [PMID 22714537]; progesterone [PMID 17018655, 20226447, 20864642, 21795739]; sodium arsenite [PMID 12679051, 16014739, 20308225, 20371982]; sotorasib [PMID 36139627]; sunitinib [PMID 31533062]; tanespimycin [PMID 19514085]; terbufos [PMID 22847954]; trametinib [PMID 36139627]; trichostatin A [PMID 24935251, 26272509, 27188386]; triclosan [PMID 30510588].
ADAMTS1 is affected by troglitazone [PMID 19140230]; tunicamycin [PMID 22378314]; valproic acid [PMID 23179753, 24383497, 24896083, 24935251, 25979313, 26272509 and 4 more]; valsartan [PMID 19225232]; zoledronic acid [PMID 24714768].
ADAMTS1 is in a complex with RORA.